Type: complex
Organism: Homo sapiens

Targets:
1. [this complex] increases the expression of EN1 (indirect). PMID 14609955
2. [this complex] increases the expression of EN2 (indirect). PMID 14609955
3. [this complex] up-regulates Neurite_outgrowth (phenotype) (indirect). PMID 14609955

Regulator: HNuRF
Identifier: SIGNOR-C448
Members: SMARCA1, RBBP4, BPTF, RBBP7